Kinetic measurements of one enzymatic reaction
Enterococcus faecalis: carbamate kinase (EC 2.7.2.2).
  - forward direction; rate law Rapid equilibrium random; pH 8, 30 °C; Kd(UDP) 0.0043 ± 0.00118 M, concentration(Mg2+) 0.001 M, Vmax 0.00025 ± 1.667e-05 mol s^-1 g^-1, Km(Carbamoyl phosphate) 0.0125 ± 0.00143 M, concentration(unknown compound) 0.015 mg/ml, Km(UDP) 0.0133 ± 0.00153 M, Kd(Carbamoyl phosphate) 0.004 ± 0.00049 M

Reaction: UDP + Carbamoyl phosphate <-> UTP + Carbamate (SABIO-RK)
MetaNetX Reaction: MNXR129409